PAX8 (paired box 8)
Homo sapiens, PhosphoSitePlus regulatory sites

Protein type: Transcription factor
UniProt: Q06710

Modified sites with a known effect (3):
- S209 phosphorylation: DQDSCRLsIDSQSSS | function: protein stabilization | PMID 31391550
- K275 ubiquitylation: NSTLDDGkATLTPSN | function: protein degradation; ubiquitination | PMID 31391550
- T277 phosphorylation: TLDDGKAtLTPSNTP | function: protein stabilization | PMID 31391550
